Ligand: CMTM8
Organism: Homo sapiens
Protein name: CKLF-like MARVEL transmembrane domain-containing protein 8

Receptors in cell-cell communication lists:
1. EGFR (Epidermal growth factor receptor): listed by NicheNet v1, NicheNet v2, Qiao 2014; predicted